Automatic matches of the figure's words to Homo sapiens gene names (unchecked): ACSM2B, ACY1, SAG, CYP2C9

Caption: Acetylsalicylic acid metabolic pathway.
Paper: Effect of common single-nucleotide polymorphisms in acetylsalicylic acid metabolic pathway genes on platelet reactivity in patients with diabetes. Marek Postula, et al. Med Sci Monit. 2013;19:394-408. PMC3670858, F1
Pathway figure: Acetylsalicylic acid metabolic pathway
